Phylloquinol Biosynthesis (SMP0012040, PW012901)

Organism: Arabidopsis thaliana
Category: Metabolite Pathway / Metabolic

Description:
Phylloquinol biosynthesis is a pathway that occurs in the cytoplast by which geranylgeranyl diphosphate and 2-carboxy-1,4-naphthoquinol becomes phylloquinol, a naphtoquinone designated as vitamin K1 (along with phylloquinone) which posttranslatonally modifies precursors for blood coagualation. The three reactions of the subpathway to synthesize phytyl diphosphate from geranylgeranyl diphosphate are catalyzed by the same enzyme, geranylgeranyl dehydrogenase. This enzyme converts geranylgeranyl diphosphate into dihydrogeranylgeranyl diphosphate, dihydrogeranylgeranyl diphosphate into tetrahydrogeranylgeranyl diphosphate, and tetrahydrogeranylgeranyl diphosphate into phytyl diphosphate. The single reaction of the subpathway to synthesize 2-carboxy-1,4-naphthoquinone from 2-carboxy-1,4-naphthoquinol is catalyzed by 2-carboxy-1,4-naphthoquinol reductase. Next, the chloroplast-membrane-associated enzyme 2-carboxy-1,4-naphthoquinone phytyltransferase (coloured dark green in the image) converts phytyl diphosphate and 2-carboxy-1,4-naphthoquinone into demethylphylloquinone. Then, demethylphylloquinone dehydrogenase uses FAD as a cofactor to convert demethylphylloquinone into demethylphylloquinol. Lastly, demethylphylloquinol methyltransferase converts demethylphylloquinol into phylloquinol.

Proteins:
geranylgeranyl dehydrogenase (AT1G74470, Q9CA67); demethylphylloquinol methyltransferase (MENG, Q3ED65); demethylphylloquinone dehydrogenase (NDC1, Q8GXR9); 2-carboxy-1,4-naphthoquinone phytyltransferase (ABC4, Q0WUA3); 2-carboxy-1,4-naphthoquinol reductase (?, Z0Z000)

Metabolites:
1,4-dihydroxy-2-naphthoate; 2-carboxy-1,4-naphthoquinone; Carbon dioxide; Demethylphylloquinone; Geranylgeranyl-PP; Hydrogen Ion; NADP; NADPH; Phylloquinol; Phytyl diphosphate; Pyrophosphate; S-Adenosylhomocysteine; S-Adenosylmethionine; demethylphylloquinol; dihydrogeranylgeranyl diphosphate; oxidized electron acceptor; reduced electron acceptor; tetrahydrogeranylgeranyl diphosphate

Reactions and transport:
1. 1,4-dihydroxy-2-naphthoate + oxidized electron acceptor => reduced electron acceptor + 2-carboxy-1,4-naphthoquinone; catalysed by 2-carboxy-1,4-naphthoquinol reductase (?); in Chloroplast
2. Geranylgeranyl-PP + Hydrogen Ion + NADPH <=> dihydrogeranylgeranyl diphosphate + NADP; catalysed by geranylgeranyl dehydrogenase (AT1G74470); EC 1.3.1.83; in Chloroplast
3. Hydrogen Ion + dihydrogeranylgeranyl diphosphate + NADPH <=> tetrahydrogeranylgeranyl diphosphate + NADP; catalysed by geranylgeranyl dehydrogenase (AT1G74470); in Chloroplast
4. Hydrogen Ion + tetrahydrogeranylgeranyl diphosphate + NADPH <=> Phytyl diphosphate + NADP; catalysed by geranylgeranyl dehydrogenase (AT1G74470); in Chloroplast
5. Phytyl diphosphate + Hydrogen Ion + 2-carboxy-1,4-naphthoquinone => Demethylphylloquinone + Carbon dioxide + Pyrophosphate; catalysed by 2-carboxy-1,4-naphthoquinone phytyltransferase (ABC4); EC 2.5.1.130; in Chloroplast
6. Hydrogen Ion + Demethylphylloquinone + NADPH => demethylphylloquinol + NADP; catalysed by demethylphylloquinone dehydrogenase (NDC1); EC 1.6.5.12; in Chloroplast
7. demethylphylloquinol + S-Adenosylmethionine => Phylloquinol + Hydrogen Ion + S-Adenosylhomocysteine; catalysed by demethylphylloquinol methyltransferase (MENG); EC 2.1.1.-; in Chloroplast

Linked pathways:
1,4-dihydroxy-2-naphthoate biosynthesis via 1,4-dihydroxy-2-naphthoate; geranylgeranyl diphosphate biosynthesis via Geranylgeranyl-PP

References:
PMID 9492312, PMID 15686525, PMID 26023160, PMID 11130712, PMID 27862469, PMID 11130714, PMID 11910074, PMID 19423640